Organism: Pelotomaculum thermopropionicum (strain DSM 13744 / JCM 10971 / SI)

Member: Bifunctional protein GlmU, gene glmU (PTH_0104), UniProt A5D662, EC 2.7.7.23, 2.3.1.157
  alpha-D-glucosamine 1-phosphate + acetyl-CoA = N-acetyl-alpha-D-glucosamine 1-phosphate + CoA + H(+) [RHEA:13725]
  N-acetyl-alpha-D-glucosamine 1-phosphate + UTP + H(+) = UDP-N-acetyl-alpha-D-glucosamine + diphosphate [RHEA:13509]
  Cofactors: Mg(2+)
  Location: Cytoplasm
  Function: Catalyzes the last two sequential reactions in the de novo biosynthetic pathway for UDP-N-acetylglucosamine (UDP-GlcNAc). The C-terminal domain catalyzes the transfer of acetyl group from acetyl coenzyme A to glucosamine-1-phosphate (GlcN-1-P) to produce N-acetylglucosamine-1-phosphate (GlcNAc-1-P), which is converted into UDP-GlcNAc by the transfer of uridine 5-monophosphate (from uridine 5-triphosphate), a reaction catalyzed by the N-terminal domain.
  Evidence for the pathway: by sequence model

Pathway: LPS lipid A biosynthesis (bacterial outer membrane biogenesis) in Pelotomaculum thermopropionicum (strain DSM 13744 / JCM 10971 / SI).
